Increased, Cell Proliferation (mesothelium)
Key event 1089, AOP-Wiki

Level of organisation: Cellular
Organ: mesothelium
Component: process cell proliferation (GO:0008283), object mesothelium (UBERON:0001136), action increased
Upstream events: Increased, secretion of local growth factors
Downstream events: Increased, mesotheliomas

Part of:
- Chronic cytotoxicity of the serous membrane leading to pleural/peritoneal mesotheliomas in the rat. (AOP 171, as key event)